Cellulose degradation in Aspergillus fischeri (strain ATCC 1020 / DSM 3700 / CBS 544.65 / FGSC A1164 / JCM 1740 / NRRL 181 / WB 181) (Neosartorya fischeri)

Class: Glycan metabolism

Member: Probable beta-glucosidase A, gene bglA, UniProt A1D451, EC 3.2.1.21
  Hydrolysis of terminal, non-reducing beta-D-glucosyl residues with release of beta-D-glucose.
  Location: Secreted
Member: Probable beta-glucosidase E, gene bglE, UniProt A1DLJ5, EC 3.2.1.21
  Hydrolysis of terminal, non-reducing beta-D-glucosyl residues with release of beta-D-glucose.
  Location: Cell membrane; Single-pass type II membrane protein
Member: Probable beta-glucosidase F, gene bglF, UniProt A1DMR8, EC 3.2.1.21
  Hydrolysis of terminal, non-reducing beta-D-glucosyl residues with release of beta-D-glucose.
  Location: Secreted
Member: Probable beta-glucosidase G, gene bglG, UniProt A1DC16, EC 3.2.1.21
  Hydrolysis of terminal, non-reducing beta-D-glucosyl residues with release of beta-D-glucose.
  Location: Secreted
Member: Probable beta-glucosidase H, gene bglH, UniProt A1DPG0, EC 3.2.1.21
  Hydrolysis of terminal, non-reducing beta-D-glucosyl residues with release of beta-D-glucose.
  Location: Secreted
  Function: Beta-glucosidases are one of a number of cellulolytic enzymes involved in the degradation of cellulosic biomass. Catalyzes the last step releasing glucose from the inhibitory cellobiose (By similarity).
Member: Probable beta-glucosidase I, gene bglI, UniProt A1DFA8, EC 3.2.1.21
  Hydrolysis of terminal, non-reducing beta-D-glucosyl residues with release of beta-D-glucose.
  Location: Secreted
Member: Probable beta-glucosidase J, gene bglJ, UniProt A1DNN8, EC 3.2.1.21
  Hydrolysis of terminal, non-reducing beta-D-glucosyl residues with release of beta-D-glucose.
  Location: Secreted
Member: Probable beta-glucosidase L, gene bglL, UniProt A1DCV5, EC 3.2.1.21
  Hydrolysis of terminal, non-reducing beta-D-glucosyl residues with release of beta-D-glucose.
  Location: Secreted
Member: Probable beta-glucosidase M, gene bglM, UniProt A1D122, EC 3.2.1.21
  Hydrolysis of terminal, non-reducing beta-D-glucosyl residues with release of beta-D-glucose.
  Location: Secreted
  Function: Beta-glucosidases are one of a number of cellulolytic enzymes involved in the degradation of cellulosic biomass. Catalyzes the last step releasing glucose from the inhibitory cellobiose (By similarity).
Member: Probable beta-glucosidase btgE, gene btgE, UniProt A1DBG6, EC 3.2.1.21
  Hydrolysis of terminal, non-reducing beta-D-glucosyl residues with release of beta-D-glucose.
  Location: Secreted, cell wall
  Function: Beta-glucosidases are one of a number of cellulolytic enzymes involved in the degradation of cellulosic biomass. Catalyzes the last step releasing glucose from the inhibitory cellobiose (By similarity).
